probable chemotaxis transducer (PA2788)

Organism: Pseudomonas aeruginosa PAO1
Location: Cytoplasmic Membrane
General function: signal transduction
Specific function: protein binding, signal transducer activity

Gene Ontology:
Component: membrane; integral component of membrane
Function: protein binding; signal transducer activity
Process: signal transduction